# KSHV MIR1/2 to antigen processing and presentation by MHC class I molecules
KEGG network element N00184, Homo sapiens
Type: Pathogen

## Definition
(MIR1,MIR2) -| MHCI

## Steps
Step 1: (MIR1,MIR2) inhibits MHCI (HLA-A, HLA-B, HLA-C, HLA-E, HLA-F, HLA-G).

## Perturbants
K21665 (MIR1)  MIR1; KSHV E3 ubiquitin-protein ligase MIR1
K21666 (MIR2)  MIR2; KSHV E3 ubiquitin-protein ligase MIR2

## Genes
HLA-A; major histocompatibility complex, class I, A (GeneID 3105)
HLA-B; major histocompatibility complex, class I, B (GeneID 3106)
HLA-C; major histocompatibility complex, class I, C (GeneID 3107)
HLA-E; major histocompatibility complex, class I, E (GeneID 3133)
HLA-F; major histocompatibility complex, class I, F (GeneID 3134)
HLA-G; major histocompatibility complex, class I, G (GeneID 3135)

## Network maps
MHC presentation (cancer) (nt06229)
Kaposi sarcoma-associated herpesvirus (KSHV) (nt06164)

## Pathways
Kaposi sarcoma-associated herpesvirus infection (hsa05167)

## Diseases
Kaposi sarcoma (H00041)

## References
Ishido S et al. Downregulation of major histocompatibility complex class I molecules by Kaposi's sarcoma-associated herpesvirus K3 and K5 proteins. J Virol 74:5300-9 (2000) doi:10.1128/JVI.74.11.5300-5309.2000
Liang C et al. Immune evasion in Kaposi's sarcoma-associated herpes virus associated oncogenesis. Semin Cancer Biol 18:423-36 (2008) doi:10.1016/j.semcancer.2008.09.003
Schulz TF and Cesarman E. Kaposi Sarcoma-associated Herpesvirus: mechanisms of oncogenesis. Curr Opin Virol 14:116-28 (2015) doi:10.1016/j.coviro.2015.08.016
